Reaction: H(+) [side 1] + ADP [side 1] + Fe(III)-[N-(2,3-dihydroxybenzoyl)-L-serine]3 [side 1] + phosphate [side 1] = ATP [side 1] + Fe(III)-[N-(2,3-dihydroxybenzoyl)-L-serine]3 [side 2] + H2O [side 1]
Mass and charge balanced. Transport between compartments.

The same reaction in each source database:
- MetaCyc: iron(III)-[N-(2,3-dihydroxybenzoyl)-L-serine trimer] complex [outside] + ATP [inside] + H2O [inside] => iron(III)-[N-(2,3-dihydroxybenzoyl)-L-serine trimer] complex [inside] + ADP [inside] + phosphate [inside] + H+ [inside]
- ModelSEED: H2O [inside] + ATP [inside] + ferric 2,3-dihydroxybenzoylserine [outside] = ADP [inside] + Phosphate [inside] + H+ [inside] + ferric 2,3-dihydroxybenzoylserine [inside]

Names: ferric 2,3-dihydroxybenzoylserine transport via ABC system (periplasm); FE3DHBZSabcpp; ferric 2,3-dihydroxybenzoylserine transport via ABC system

Source identifiers: MetaCyc TRANS-RXN-506, ModelSEED rxn08481
MetaNetX MNXR153547
